# NrdR regulon

Organism: Synechococcus elongatus PCC 7942
Source: RegPrecise 3
Regulator type: Transcription factor
Regulation mode: repressor
Size: 1 genes in 1 operons
Method: comparative genomics reconstruction; positions are relative to the first gene's start codon

Regulated operons:
Operon nrdJ
  Site: ACTCCATCCCTAGTGT at -44 (score 4)
  nrdJ (Synpcc7942_1609): ribonucleotide reductase (Class II)

Biological process: Deoxyribonucleotide biosynthesis
Effector: Deoxyribonucleotides
Regulator family: NrdR
Regulator locus tag: Synpcc7942_0695
Regulog: NrdR - Cyanobacteria
